Caption: Mechanisms by which metformin promotes NO production (direct arrows indicate the direction of the pathway).
Paper: Can Metformin Exert as an Active Drug on Endothelial Dysfunction in Diabetic Subjects?. Teresa Salvatore, et al. Biomedicines. 2021 Jan;9(1):3. PMC7822116, F2
Pathway figure: Mechanisms by which metformin promotes NO production (direct arrows indicate the direction of the pathway)
